MNXR194741: reaction in the MetaNetX namespace

Reaction: Fructosevaline 6-phosphate (MNXM1137169) + H2O (WATER) = D-glucose 6-phosphate (MNXM1364111) + L-valine (MNXM199)
Not balanced or not checked.
Compounds:
- Fructosevaline 6-phosphate (MNXM1137169; sabiorkM:31389)
- H2O (WATER; mnx:WATER), H2O, charge 0, SMILES [H]O[H]
- D-glucose 6-phosphate (MNXM1364111; chebi:61548), C6H11O9P, charge -2, SMILES O=P([O-])([O-])OC[C@H]1OC(O)[C@H](O)[C@@H](O)[C@@H]1O
- L-valine (MNXM199; chebi:57762), C5H11NO2, charge 0, SMILES CC(C)[C@H]([NH3+])C(=O)[O-]
EC numbers: 3.5

The same reaction in each source database:
- SABIO-RK 15274: H2O + Fructosevaline 6-phosphate = Glucose 6-phosphate + Valine
